Gluconeogenesis in Desulfatibacillum aliphaticivorans

Class: Carbohydrate biosynthesis

Member: Glucose-6-phosphate isomerase, gene pgi (Dalk_1023), UniProt B8FK51, EC 5.3.1.9
  alpha-D-glucose 6-phosphate = beta-D-fructose 6-phosphate [RHEA:11816]
  Location: Cytoplasm
  Function: Catalyzes the reversible isomerization of glucose-6-phosphate to fructose-6-phosphate.
  Evidence for the pathway: by sequence model
